N-(4-aminobutyl)-cadaverine (cpd45675) in ModelSEED biochemistry

formula C9H26N3, charge 3, mass 176.324; SMILES [NH3+]CCCCC[NH2+]CCCC[NH3+]; InChIKey XHRDTOGCOTXOLX-UHFFFAOYSA-Q

MetaCyc CPD-23338

Formed in:
- Putrescine + Cadaverine <=> NH3 + N-(4-aminobutyl)-cadaverine (rxn58670)
- NADH + H+ + 4-Aminobutanal + Cadaverine <=> H2O + NAD + N-(4-aminobutyl)-cadaverine (rxn59750)